Pathway: tricarboxylic acid cycle
Organism: Salmonella gallinarum (strain 287/91 / NCTC 13346)

Class: Carbohydrate metabolism

Sub-pathway: succinate from succinyl-CoA (ligase route)
Step 1 of 1: Succinate--CoA ligase [ADP-forming] subunit beta, gene sucC (SG0721), UniProt B5R689, EC 6.2.1.5
  succinyl-CoA + ADP + phosphate => succinate + ATP + CoA [RHEA:17661]
  succinyl-CoA + GDP + phosphate => GTP + succinate + CoA [RHEA:22120]
  Cofactors: Mg(2+)
  Evidence for the pathway: by sequence model
